Pathway figure: The role of EV-derived VDAC1 in mediating PTX resistance in GC
Paper: VDAC1 protein derived from extracellular vesicles promotes paclitaxel resistance in gastric cancer through autophagy and mitophagy. Yanna Bi, et al. Cancer Biol Med. 2026 Feb 15;23(2). PMC12980039, F8
Automatic matches of the figure's words to Homo sapiens gene names (unchecked): VDAC1, ULK1, MTOR, ULK2
Automatic matches of the figure's words to Mus musculus gene names (unchecked): Vdac1, Ulk1, Mtor, Ulk2

Caption: Proposed model for the role of EV-derived VDAC1 in mediating PTX resistance in GC. (Left) VDAC1 is packaged into extracellular vesicles (EVs) in PTX-resistant GC cells. These EVs are internalized by PTX-sensitive cells, where VDAC1 activates the AMPK signaling pathway. Activated AMPK inhibits mTOR, leading to ULK1 activation, which subsequently induces autophagy and mitophagy. This process confers PTX resistance to recipient cells. (Right) The VDAC1 inhibitor, DIDS, blocks the function of EV-derived VDAC1 protein in recipient cells. This process prevents AMPK activation, maintains mTOR activity, and suppresses ULK1. Consequently, inhibition of autophagy and mitophagy restores cellular sensitivity to PTX. This finding highlights the therapeutic potential of inhibiting EV-mediated VDAC1 transfer. AMPK, adenosine 5′-monophosphate (AMP)-activated protein kinase; DIDS, 4,4′-diisothiocyanatostilbene-2,2′-disulfonic acid; EV, extracellular vesicle; GC, gastric cancer; mTOR, mammalian target of rapamycin; PTX, paclitaxel; ULK1, Unc-51-like autophagy activating kinase 1; VDAC1, voltage-dependent anion channel protein 1
